MNXR159889: O-antigen group O:28ac polymerase yielding a short O antigen length (15 repeat units)

Reaction: Periplasmic O antigen group O:28ac polysaccharide with a short chain length (15 repeat units) (MNXM1092311) + 4 undecaprenyl diphosphate (MNXM1364680) = 5 Cytoplasmic O antigen group O:28ac repeat unit on undecaprenyl diphosphate carrier (MNXM1094397)
Not balanced or not checked.
Compounds:
- Periplasmic O antigen group O:28ac polysaccharide with a short chain length (15 repeat units) (MNXM1092311; biggM:OA28ac_ST)
- undecaprenyl diphosphate (MNXM1364680; chebi:53042), C55H92O7P2, charge 0, SMILES CC(C)=CCCC(C)=CCCC(C)=CCCC(C)=CCCC(C)=CCCC(C)=CCCC(C)=CCCC(C)=CCCC(C)=CCCC(C)=CCCC(C)=CCOP(=O)(O)OP(=O)(O)O
- Cytoplasmic O antigen group O:28ac repeat unit on undecaprenyl diphosphate carrier (MNXM1094397; biggM:udcpdpgalnac_b1_4_glc_b1_3_gal3_a1_4_rmn_a1_3_qui3nac)

The same reaction in each source database:
- BiGG OA28acPST (O-antigen group O:28ac polymerase yielding a short O antigen length (15 repeat units)): 4 Undecaprenyl diphosphate + Periplasmic O antigen group O:28ac polysaccharide with a short chain length (15 repeat units) = 5 Cytoplasmic O antigen group O:28ac repeat unit on undecaprenyl diphosphate carrier
